htr2ab (ZFIN:ZDB-GENE-120215-60)
GO-CAM causal activity model. Organism: Danio rerio.

Annotated activities:
- htr2ab acts causally upstream of or within commissural neuron axon guidance [PMID 26538650]